Pathway figure: Proposed model of the molecular mechanism leading to the high accumulation of resveratrol after treatment with UV-C in Polygonum cuspidatum leaf
Paper: Molecular Analysis of UV-C Induced Resveratrol Accumulation in Polygonum cuspidatum Leaves. Zhongyu Liu, et al. Int J Mol Sci. 2019 Dec;20(24):6185. PMC6940797, F6

Caption: Proposed model of the molecular mechanism leading to the high accumulation of resveratrol after treatment with UV-C in Polygonum cuspidatum leaf. Deamination of phenylalanine ammonia by phenylalanine ammonia-lyase (PAL) is the first step in the resveratrol biosynthesis pathway. Then, the conversions of cinnamic acid into p-coumaric acid and subsequently into 4-coumarate-CoA are catalyzed by cinnamic acid 4-hydroxylase (C4H) and 4-coumarate-CoA ligase (4CL), respectively. The last step in the pathway consists of the conversion of one 4-coumarate-CoA and three malonyl-CoA units into resveratrol or naringenin chalcone by stilbene synthase (STS) or chalcone synthase (CHS), respectively. Later, resveratrol is converted into pterostilbene by resveratrol O-methyltransferase (ROMT). PAL, C4H, 4CL and STS were found strongly up-regulated in PC6H and PC12H as compared to PC, while CHS displayed the opposite trend. STS and CHS share the same substrate. P. cuspidatum tends to prioritize resveratrol accumulation by diverting the substrate “one 4-coumarate-CoA and three malonyl-CoA units” to the resveratrol synthesis pathway over the naringenin chalcone synthesis pathway through up-regulation of STS genes and down-regulation of CHS genes in response to UV-C exposure. High induction of ROMT also suggests that pterostilbenes may also be accumulated. PC, PC6H and PC12H represent samples collected before, 6 h and 12 h after UV-C treatment, respectively.
